# TNFRSF1A-TRAF1-TRAF2-TRADD complex

Organism: Homo sapiens
Source: CORUM
Cell line: HEK293 cells, TNF-stimulated
Purification: anti tag coimmunoprecipitation
Reference: PMID 8565075

TNF induces the interaction of TRADD with TNFR1 (TNFRSF1A). TRADD serves as an adaptor protein and recruits TRAF2-TRAF1 via its N-terminal binding domain and FADD via its C-terminal domain to TNFR1. (TNFR2 (TNFRSF1B)-TRADD-TRAF complexes cannot form, presumably because TNFR2 (TNFRSF1A) and TRADD compete for binding to similar sites in TRAF domains.) Complexes with TRAF2 activate NF-kappa B, whereas complexes with FADD induce apoptosis. TNFR1-TRADD-FADD (Corum-ID: 111040) complexes may exist only transiently or may require other proteins for their stabilization (PMID: 8565075).

Subunits (4):
- TRAF1 (TNF receptor associated factor 1): TNF receptor-associated factor 1
- TRADD (TNFRSF1A associated via death domain): Tumor necrosis factor receptor type 1-associated DEATH domain protein
- TRAF2 (TNF receptor associated factor 2): TNF receptor-associated factor 2
- TNFRSF1A (TNF receptor superfamily member 1A): Tumor necrosis factor receptor superfamily member 1A

Synonyms: TNFR1-TRAF-TRADD complex
Functions: tumor necrosis factor receptor superfamily complex; tumor necrosis factor receptor activity; tumor necrosis factor-mediated signaling pathway; response to tumor necrosis factor; positive regulation of NF-kappaB transcription factor activity
